Pathway figure: Organophosphonate utilization pathways are enriched in low P soils
Paper: The Role of Phosphorus Limitation in Shaping Soil Bacterial Communities and Their Metabolic Capabilities. Angela M. Oliverio, et al. mBio. 2020 Sep-Oct;11(5):e01718-20. PMC7593963, F4

Caption: Organophosphonate utilization pathways are enriched in low P soils. (A) The core C-P lyase pathway and detection of particular components across both data sets. We note that phnP was not classified under phosphorus metabolism in the SEED subsystems, so we did not test for responsiveness to P availability; however, we did detect phnP in both data sets. (B) The phosphonotase pathway and detection of components across both data sets. For all gene categories, red indicates that a category is significantly enriched in low P soils. Squares and circles refer to detection in the Australian and Panamanian soils, respectively.
